sodium thiosulfate
Rattus norvegicus, Comparative Toxicogenomics Database, MeSH C017717

Interactions in context:
- sodium thiosulfate inhibits the reaction [Isoproterenol results in increased activity of CASP3 protein] (PMID 32865837)
- sodium thiosulfate inhibits the reaction [Isoproterenol results in increased activity of CASP9 protein] (PMID 32865837)
- sodium thiosulfate inhibits the reaction [Isoproterenol results in increased activity of MPO protein] (PMID 32865837)

Effects on cell and tissue processes:
- sodium thiosulfate inhibits the reaction [[Isoproterenol affects ATP metabolic process] which results in decreased abundance of Adenosine Triphosphate], in Heart, Mitochondria (PMID 32865837)
- sodium thiosulfate inhibits the reaction [[Isoproterenol affects ATP metabolic process] which results in decreased abundance of Adenosine Triphosphate], in Corpus Striatum, Mitochondria (PMID 32865837)
- sodium thiosulfate inhibits the reaction [[Isoproterenol affects ATP metabolic process] which results in increased abundance of Adenosine Triphosphate], in Blood, Mitochondria (PMID 32865837)
- sodium thiosulfate inhibits the reaction [Isoproterenol results in decreased cytochrome-c oxidase activity], in Heart, Mitochondria (PMID 32865837)
- sodium thiosulfate inhibits the reaction [Isoproterenol results in decreased cytochrome-c oxidase activity], in Corpus Striatum, Mitochondria (PMID 32865837)
- sodium thiosulfate inhibits the reaction [Isoproterenol results in decreased cytochrome-c oxidase activity], in Blood, Mitochondria (PMID 32865837)
- sodium thiosulfate inhibits the reaction [Isoproterenol results in decreased learning] (PMID 32865837)
- sodium thiosulfate inhibits the reaction [Isoproterenol results in decreased memory] (PMID 32865837)
- sodium thiosulfate inhibits the reaction [Isoproterenol results in decreased mitochondrial DNA replication], in Heart, Mitochondria (PMID 32865837)
- sodium thiosulfate inhibits the reaction [Isoproterenol results in decreased mitochondrial DNA replication], in Cerebral Cortex, Mitochondria (PMID 32865837)
- sodium thiosulfate inhibits the reaction [Isoproterenol results in increased mitochondrial DNA replication], in Plasma, Mitochondria (PMID 32865837)
- sodium thiosulfate inhibits the reaction [Isoproterenol results in decreased NADH dehydrogenase (ubiquinone) activity], in Heart, Mitochondria (PMID 32865837)
- sodium thiosulfate inhibits the reaction [Isoproterenol results in decreased NADH dehydrogenase (ubiquinone) activity], in Corpus Striatum, Mitochondria (PMID 32865837)
- sodium thiosulfate inhibits the reaction [Isoproterenol results in decreased NADH dehydrogenase (ubiquinone) activity], in Blood, Mitochondria (PMID 32865837)
- [sodium thiosulfate binds to Cisplatin] inhibits the reaction [Cisplatin results in increased positive regulation of cell death], in Hepatocytes, Cells, Cultured (PMID 31978392)
- [sodium thiosulfate binds to Cisplatin] inhibits the reaction [Cisplatin results in increased positive regulation of cell death], in Ganglia, Spinal, Neurons, Cells, Cultured (PMID 31978392)
- sodium thiosulfate inhibits the reaction [[Isoproterenol affects reactive oxygen species metabolic process] which results in increased abundance of Reactive Oxygen Species], in Plasma (PMID 32865837)
- sodium thiosulfate inhibits the reaction [[Isoproterenol affects reactive oxygen species metabolic process] which results in increased abundance of Reactive Oxygen Species], in Cerebral Cortex (PMID 32865837)
- sodium thiosulfate inhibits the reaction [[Isoproterenol affects reactive oxygen species metabolic process] which results in increased abundance of Reactive Oxygen Species], in Heart (PMID 32865837)
- sodium thiosulfate inhibits the reaction [[Isoproterenol affects reactive oxygen species metabolic process] which results in increased abundance of Reactive Oxygen Species], in Corpus Striatum (PMID 32865837)
- sodium thiosulfate inhibits the reaction [Isoproterenol results in decreased succinate dehydrogenase (ubiquinone) activity], in Heart, Mitochondria (PMID 32865837)
- sodium thiosulfate inhibits the reaction [Isoproterenol results in decreased succinate dehydrogenase (ubiquinone) activity], in Cerebral Cortex, Mitochondria (PMID 32865837)
- sodium thiosulfate inhibits the reaction [Isoproterenol results in decreased succinate dehydrogenase (ubiquinone) activity], in Corpus Striatum, Mitochondria (PMID 32865837)
- sodium thiosulfate inhibits the reaction [Isoproterenol results in decreased succinate dehydrogenase (ubiquinone) activity], in Blood, Mitochondria (PMID 32865837)
- sodium thiosulfate inhibits the reaction [Isoproterenol results in decreased ubiquinol-cytochrome-c reductase activity], in Corpus Striatum, Mitochondria (PMID 32865837)
- sodium thiosulfate inhibits the reaction [Isoproterenol results in decreased ubiquinol-cytochrome-c reductase activity], in Blood, Mitochondria (PMID 32865837)
